Framework of integrated pathway simulation model of thrombin-, histamine-, and VEGF-mediated MLC activation
An Integrated Mathematical Model of Thrombin-, Histamine-and VEGF-Mediated Signalling in Endothelial Permeability. XN Wei, et al. BMC Syst Biol. 2011;5:112-112. PMC3149001, Figure 1

Framework of integrated pathway simulation model of thrombin-, histamine-, and VEGF-mediated MLC activation. The components in existing models are highlighted by red, blue, and red + blue + green background colour for models from reference 15, 16 and 18 respectively. The protein in the gray box represents output signalling. ROCK (f) and ROCK (o) refer to ROCK in folded and open conformation respectively.
